Regulon: LHY regulon
Species: Arabidopsis thaliana
Database: ATRM (Arabidopsis Transcriptional Regulatory Map)
Regulator gene: AT1G01060, Homeodomain-like superfamily protein

Activated targets (5):
- CRY2 (AT1G04400), cryptochrome 2: PMID 15748298
- GBSS1 (AT1G32900), UDP-Glycosyltransferase superfamily protein: PMID 16055686, 12777053
- FT (AT1G65480), PEBP (phosphatidylethanolamine-binding protein) family protein: PMID 19011118, 15014450
- APRR9 (AT2G46790), pseudo-response regulator 9: PMID 15649364, 17102804, 17683937, 17483414, 19377451, 20233950, 17102803
- APRR7 (AT5G02810), pseudo-response regulator 7: PMID 15649364, 17102804, 17683937, 17483414, 19377451, 20233950, 17102803

Repressed targets (6):
- GI (AT1G22770), gigantea protein (GI): PMID 16006578, 19011118, 21205033, 12015970, 15014450, 17504813, 19029881, 21474993, 18480377, 21483796, 21236675, 10469647
- ATGRP7 (AT2G21660), cold, circadian rhythm, and rna binding 2: PMID 12574129, 12096093, 11402160, 14555691
- ELF4 (AT2G40080), EARLY FLOWERING-like protein (DUF1313): PMID 21499259
- PCL1 (AT3G46640), Homeodomain-like superfamily protein: PMID 18375597, 16006522
- CO (AT5G15840), B-box type zinc finger protein with CCT domain-containing protein: PMID 16006578, 19011118, 12015970, 17504813, 15014450, 19029881, 18480377, 10469647
- TOC1 (AT5G61380), CCT motif -containing response regulator protein: PMID 14741378, 12045273, 16595397, 12015970, 16055686, 12096092, 14605220, 19029881, 11486091, 21483796, 20233950, 21236675, 17098855
